Enzyme: Map3k1
Organism: Rattus norvegicus
Source: iPTMnet
Note: the organism is that of the substrates

Substrates (phosphorylation sites) (1):
- Map3k1 (mitogen-activated protein kinase kinase kinase 1): T1381 (UniProt); T1393 (UniProt); PMID 11784851
